antitoxin VapB4/5
KEGG ortholog K28150
Symbol: vapB4_5
